SNTG2 (syntrophin, gamma 2)
Signalling relations curated in SPIKE. Organism: Homo sapiens.

Interacts with: SCN5A (Y2H) [PMID 12429735]